PRTG
Organism: Gallus gallus
Protein name: Protogenin

Ligands in cell-cell communication lists:
1. DNAJB11: listed by ConnectomeDB2025; PMID 20335479
2. WFIKKN2: listed by ConnectomeDB2025; inferred from the human pair; PMID 32822567, 37398498